Hoxa7 (MGI:MGI:96179)
Organism: Mus musculus
Type: Gene Ontology causal activity model

Annotated activities:
- Hoxa7 has DNA binding [PMID 8264592]
- Hoxa7 has DNA-binding transcription factor activity [PMID 7911971]
- Hoxa7 acts causally upstream of or within positive regulation of transcription by RNA polymerase II [PMID 8264592]
- Hoxa7 acts causally upstream of or within anterior/posterior pattern specification (occurs in rib) [PMID 9784603]
- Hoxa7 acts causally upstream of or within embryonic skeletal system morphogenesis [PMID 9784603]
- Hoxa7 acts causally upstream of or within negative regulation of keratinocyte differentiation [GO_REF:0000008]
- Hoxa7 acts causally upstream of or within stem cell differentiation [PMID 19796622]
- Hoxa7 acts causally upstream of or within negative regulation of transcription by RNA polymerase II [GO_REF:0000008]
Other statements:
- Hoxa7 (located in nucleus) [PMID 8264592]